Pathway figure: Transcriptional regulators in C
Paper: The Mediator Kinase Module Restrains Epidermal Growth Factor Receptor Signaling and Represses Vulval Cell Fate Specification in Caenorhabditis elegans. Jennifer M. Grants, et al. Genetics. 2016 Feb;202(2):583-599. PMC4788237, Figure 1
Candidate Caenorhabditis elegans genes, from OCR of the figure and alias matching: lin-3, let-23, let-60, gap-1, lin-45, mek-2, mpk-1, lin-1

Caption: Transcriptional regulators in C. elegans vulval induction. The C. elegans vulva is derived from an equivalence group consisting of six vulva precursor cells (VPCs), named P3.p through P8.p from anterior to posterior. A localized LIN-3/EGF signal from the anchor cell (AC) in the somatic gonad activates a LET-23/EGFR-LET-60/Ras-MPK-1/ERK signaling cascade strongly in P6.p. ERK activation in P6.p modulates transcription factor activity in the nucleus (only LIN-1 is shown here for simplicity), leading to induction of the 1° cell fate. In P5.p and P7.p, a weak LIN-3/EGF signal combined with lateral Notch signaling from P6.p (not depicted) instead produces the 2° cell fate. In P3.p, P4.p, and P8.p, the EGFR signaling cascade is not activated by LIN-3/EGF, and cells adopt the nonvulval 3° cell fate. Transcriptional regulators of the EGFR signaling pathway are critical for correct vulval cell fate specification: e.g., the MDT-23/SUR-2 Mediator subunit is a coactivator of EGFR signaling-induced transcription, the SynMuv corepressor complexes are required to inhibit ectopic lin-3/EGF transcription in the hypodermis (Hyp7) surrounding the VPCs, and the MDT-12/DPY-22 Mediator subunit is required to inhibit vulva development by mechanisms that remain unclear (dashed arrow). The GTPase activating protein GAP-1 that negatively regulates LET-60/Ras activity post-translationally is also shown.
